Efficacy of BRAF and MEK Inhibition in Patients with BRAF-Mutant Advanced Melanoma and Germline CDKN2A Pathogenic Variants
Efficacy of BRAF and MEK Inhibition in Patients with BRAF-Mutant Advanced Melanoma and Germline CDKN2A Pathogenic Variants. Francesco Spagnolo, et al. Cancers (Basel). 2021 May;13(10):2440. PMC8157545, F1

Interplay between the mitogen-activated protein kinase (MAPK) and p16/p14 regulated pathways. ERK signaling is regulated by extracellular signals binding to receptor tyrosine kinases (RTKs). Activated RTKs promote RAS-mediated dimerization of RAF; RAF dimers phosphorylate and activate MEK1/2, which in turn phosphorylate and activate ERK1/2. Activated ERK promotes proliferation, e.g., by activation of the Cyclin D and CDK4/6 complex that inhibits the tumor suppressor RB1. P16 prevents proliferation by negatively regulating Cyclin D1/CDK4 function. In BRAF-mutated cells, BRAFV600E is constitutively active as a monomer, leading to high ERK signaling. BRAF and MEK blockade effectively inhibit ERK signaling. However, dysregulation of the p16/RB1 pathway may sustain tumor growth regardless of BRAF/MEK inhibition and may confer resistance to treatment. Another mechanism of resistance to BRAF/MEK inhibition is through activation of the PI3K-AKT pathway that promotes cell survival and proliferation, e.g., by the activation of MDM2 protein which inhibits the tumor suppressor p53. P14 prevents such proliferation by negatively regulating MDM2.

Text mining of the figure suggests these Homo sapiens genes: MDM2, NRAS, BRAF, CDK6, CDK4
